Mechanism of ubiquitin transfer

Organism: Plasmodium falciparum 3D7
Source: Malaria Parasite Metabolic Pathways (MPMP)

Category: Biochemistry > Post-translational - Ubiquitin-dependent processes

Proteins in the map:
- E1: PF3D7_1144500 (SUMO-activating enzyme subunit 1)
- E1 (EC 6.2.1.45): PF3D7_1225800 (ubiquitin-activating enzyme E1)
- E2 (EC 6.3.2.19): PF3D7_0305700 (ubiquitin-conjugating enzyme mms2, putative); PF3D7_0527100 (ubiquitin-conjugating enzyme E2 13); PF3D7_1243700 (ubiquitin-conjugating enzyme E2, putative); PF3D7_1345500 (ubiquitin-conjugating enzyme E2)
- E2 (EC 2.3.2.23): PF3D7_0606200 (ubiquitin-conjugating enzyme E2 PEX4, putative); PF3D7_1203900 (ubiquitin-conjugating enzyme E2)
- HECT (EC 6.3.2.19): PF3D7_0628100 (hect domain-containing protein 1, putative)
- IBR: PF3D7_0303800 (IBR domain protein, putative)
- RING: PF3D7_0215100 (RING zinc finger protein, putative)
- Ring1 (EC 6.3.2.19): PF3D7_0627300 (E3 ubiquitin-protein ligase RNF5, putative)
- Ring2: PF3D7_1012000 (ring zinc finger protein, putative)
- ubiquitin: PF3D7_0815700 (apicoplast ubiquitin-like protein aubl); PF3D7_1314800 (ubiquitin-like protein, putative); PF3D7_1365900 (ubiquitin-60S ribosomal protein L40)
